# Minpp1, multiple inositol-polyphosphate phosphatase 1 (Rattus norvegicus)

Lipid-related gene in the LIPID MAPS Proteome Database (LMP012624). Gene ID 29688. UniProt O35217.

Alternate names: multiple inositol polyphosphate phosphatase 1; 2,3-BPG phosphatase; ins(1,3,4,5)P(4) 3-phosphatase; 2,3-bisphosphoglycerate 3-phosphatase; inositol (1,3,4,5)-tetrakisphosphate 3-phosphatase; multiple inositol polyphosphate histidine phosphatase 1;
Map Location: 1q52
EC Number: 3.1.3.62
Summary: catalyzes the hydrolysis of Ins(1,3,4,5,6)P5, first to Ins(1,4,5,6)P4 and then to Ins(1,4,5)P3, by consecutive 3- and 6-phosphatase activities [RGD, Feb 2006]
Biophysicochemical Properties: Kinetic parameters: KM=6.9 uM for Ins(1,3,4,5)P(4) ; Vmax=302 pmol/min/ug enzyme ;
Catalytic Activity: 2,3-bisphospho-D-glycerate + H(2)O = 2- phospho-D-glycerate + phosphate
Catalytic Activity: Myo-inositol hexakisphosphate + H(2)O = myo- inositol pentakisphosphate (mixed isomers) + phosphate
Function: Acts as a phosphoinositide 5- and phosphoinositide 6- phosphatase and regulates cellular levels of inositol pentakisphosphate (InsP5) and inositol hexakisphosphate (InsP6). Also acts as a 2,3-bisphosphoglycerate 3-phosphatase, by mediating the dephosphorylation of 2,3-bisphosphoglycerate (2,3-BPG) to produce phospho-D-glycerate without formation of 3- phosphoglycerate. May play a role in bone development (endochondral ossification)
Similarity: Belongs to the histidine acid phosphatase family. MINPP1 subfamily
Subcellular Location: Endoplasmic reticulum lumen {ECO:0000255 PROSITE-ProRule:PRU10138, ECO:0000269 PubMed:8384201}.
Tissue Specificity: Widely expressed with highest levels in kidney and liver. Expressed in chondrocytes with an elevated expression in hypertrophic chondrocytes. {ECO:0000269 PubMed:9359836, ECO:0000269 PubMed:9923613}.
KEGG pathways: Inositol phosphate metabolism
Reactome pathways: Inositol phosphate metabolism; Metabolism; Synthesis of IPs in the ER lumen
GO function: acid phosphatase activity (IEA); bisphosphoglycerate 3-phosphatase activity (IEA); inositol-1,3,4,5,6-pentakisphosphate 3-phosphatase activity (IDA); inositol-1,4,5,6-tetrakisphosphate 6-phosphatase activity (IDA); inositol hexakisphosphate 2-phosphatase activity (IEA)
GO process: dephosphorylation (IDA); phosphatidylinositol-mediated signaling (NAS)
GO component: endoplasmic reticulum (IEA)
Domains: Histidine acid phosphatase, eukaryotic; Histidine phosphatase superfamily; Histidine phosphatase superfamily, clade-2